TNFRSF4 (tumor necrosis factor receptor superfamily, member 4)
Signalling relations curated in SPIKE. Organism: Homo sapiens.

- Interacts with: TRAF2 (IP) [PMID 16713569]